Reaction: D-glucose (MNXM1364061) + D-glucose 6-phosphate (MNXM1364111) = Cellobiose 6 phosphate (MNXM728642) + H2O (WATER)
Not balanced or not checked.
Compounds:
- D-glucose (MNXM1364061; chebi:4167), C6H12O6, charge 0, SMILES OC[C@H]1OC(O)[C@H](O)[C@@H](O)[C@@H]1O
- D-glucose 6-phosphate (MNXM1364111; chebi:61548), C6H11O9P, charge -2, SMILES O=P([O-])([O-])OC[C@H]1OC(O)[C@H](O)[C@@H](O)[C@@H]1O
- Cellobiose 6 phosphate (MNXM728642; biggM:cellb6p)
- H2O (WATER; mnx:WATER), H2O, charge 0, SMILES [H]O[H]

The same reaction in each source database:
- BiGG: D-Glucose 6-phosphate + D-Glucose + 2 H+ = H2O H2O + Cellobiose 6 phosphate C12H21O14P

Names: 6PHBG 2

Source identifiers: BiGG 6PHBG_2
MetaNetX MNXR154116
